Ortholog: 2',3'-cyclic-nucleotide 3'-phosphodiesterase
KEGG ortholog K01121
Symbol: CNP
EC: 3.1.4.37

[Diseases]
* Hypomyelinating leukodystrophy (H00679)

[Functional classification]
* KEGG Orthology (KO) > Brite Hierarchies > Protein families: signaling and cellular processes > Exosome
* Enzymes > 3. Hydrolases > 3.1  Acting on ester bonds > 3.1.4  Phosphoric-diester hydrolases > 3.1.4.37  2',3'-cyclic-nucleotide 3'-phosphodiesterase
* Exosome > Exosomal proteins > Exosomal proteins of oligodendrocytes

[Genes in model organisms]
* Homo sapiens (human): CNP
* Mus musculus (house mouse): Cnp
* Rattus norvegicus (rat): Cnp
* Danio rerio (zebrafish): cnp

[Cross-references]
* GO: 0004113

[References]
* Thompson RJ. 2',3'-cyclic nucleotide-3'-phosphohydrolase and signal transduction in central nervous system myelin. Biochem Soc Trans 20:621-6 (1992) PMID:1385234
